9 reactions in ModelSEED biochemistry, ordered through shared intermediates.

1. rxn20527 | RXN-13313.c | H2O + phosphatidylglycerophosphate (1-18:1(9Z), 2-16:1) => Phosphate + 1-18:1-2-16:0-phosphatidylglycerol | EC 3.1.3.27; dG'0 -2.9 +/- 0.3 kcal/mol (eQuilibrator)
2. rxn20547 | 3-phosphatidyl-1'-glycerol-3'-phosphate synthase | Glycerol-3-phosphate + CDPDIACYLGLYCEROL <=> CMP + H+ + L-1-PHOSPHATIDYL-GLYCEROL-P | EC 2.7.8.5
3. rxn20526 | phosphatidylglycerol phosphatase | H2O + L-1-PHOSPHATIDYL-GLYCEROL-P <=> Phosphate + L-1-PHOSPHATIDYL-GLYCEROL | EC 3.1.3.27
4. rxn24650 | RXN-8141.c | CDPDIACYLGLYCEROL + L-1-PHOSPHATIDYL-GLYCEROL <=> CMP + H+ + CARDIOLIPIN | EC 2.7.8.41
5. rxn20553 | 3-phosphatidyl-1'-glycerol-3'-phosphate synthase | Glycerol-3-phosphate + CDP-1,2-dipalmitoylglycerol <=> CMP + H+ + 1,2-dipalmitoyl-phosphatidylglycerol-phosphate | EC 2.7.8.5
6. rxn36937 | phosphatidylglycerol phosphatase | H2O + 1,2-dipalmitoyl-phosphatidylglycerol-phosphate => Phosphate + 1,2-dihexadecanoyl-sn-glycero-3-phospho-(1'-sn-glycerol) | EC 3.1.3.27; dG'0 -2.9 +/- 0.3 kcal/mol (eQuilibrator)
7. rxn36938 | phosphatidylglycerol phosphatase | H2O + Phosphatidylglycerophosphate (dihexadec-9-enoyl, n-C16:1) => Phosphate + phosphatidylglycerol (dihexadec-9-enoyl, n-C16:1) | EC 3.1.3.27; dG'0 -2.9 +/- 0.3 kcal/mol (eQuilibrator)
8. rxn36951 | 3-phosphatidyl-1'-glycerol-3'-phosphate synthase | Glycerol-3-phosphate + CDP-1,2-dioctadecanoylglycerol <=> CMP + H+ + phosphatidylglycerophosphate (dioctadecanoyl, n-C18:0) | EC 2.7.8.5
9. rxn36936 | phosphatidylglycerol phosphatase | H2O + phosphatidylglycerophosphate (dioctadecanoyl, n-C18:0) => Phosphate + phosphatidylglycerol (dioctadecanoyl, n-C18:0) | EC 3.1.3.27; dG'0 -2.9 +/- 0.3 kcal/mol (eQuilibrator)

These steps belong to the MetaCyc pathway cardiolipin biosynthesis II.
Classes: Cardiolipin Biosynthesis; Phospholipid Biosynthesis; Fatty Acid and Lipid Biosynthesis